L-proline biosynthesis in Burkholderia mallei (strain SAVP1)

Class: Amino-acid biosynthesis

Sub-pathway: L-glutamate 5-semialdehyde from L-glutamate
Step 1 of 2: Glutamate 5-kinase, gene proB (BMASAVP1_A0443), UniProt A1V0P0, EC 2.7.2.11
  L-glutamate + ATP = L-glutamyl 5-phosphate + ADP [RHEA:14877]
  Location: Cytoplasm
  Evidence for the pathway: by sequence model
